Reaction: a thiocarboxylated-[ThiS sulfur-carrier protein] (MNXM1134874) + 2-iminoacetate (MNXM1984) + 1-deoxy-D-xylulose 5-phosphate (MNXM622) = 2-[(2R,5Z)-2-carboxy-4-methylthiazol-5(2H)-ylidene]ethyl phosphate (MNXM1368924) + a [ThiS sulfur-carrier protein] (MNXM727946) + 2 H2O (WATER)
Not balanced or not checked.
Compounds:
- a thiocarboxylated-[ThiS sulfur-carrier protein] (MNXM1134874; metacycM:ThiS-CoASH-proteins), C4H6N2O2S*, charge -1, SMILES [*]NCC(=O)NCC(=O)[S-]
- 2-iminoacetate (MNXM1984; chebi:77846), C2H3NO2, charge 0, SMILES [NH2+]=CC(=O)[O-]
- 1-deoxy-D-xylulose 5-phosphate (MNXM622; chebi:57792), C5H9O7P, charge -2, SMILES CC(=O)[C@@H](O)[C@H](O)COP(=O)([O-])[O-]
- 2-[(2R,5Z)-2-carboxy-4-methylthiazol-5(2H)-ylidene]ethyl phosphate (MNXM1368924; metacycM:CPD-13575), C7H7NO6PS, charge -3, SMILES CC1=N[C@@H](C(=O)[O-])S/C1=C/COP(=O)([O-])[O-]
- a [ThiS sulfur-carrier protein] (MNXM727946; metacycM:Thi-S), C4H6N2O3*, charge -1, SMILES [*]NCC(=O)NCC(=O)[O-]
- H2O (WATER; mnx:WATER), H2O, charge 0, SMILES [H]O[H]

The same reaction in each source database:
- MetaCyc: 1-deoxy-D-xylulose 5-phosphate + 2-iminoacetate + a thiocarboxylated-[ThiS sulfur-carrier protein] => 2-[(2R,5Z)-2-carboxy-4-methylthiazol-5(2H)-ylidene]ethyl phosphate + 2 H2O + a [ThiS sulfur-carrier protein]

Names: thiazole synthase
EC numbers: 2.8.1.10 (thiazole synthase)
Source identifiers: MetaCyc THIAZOLSYN2-RXN
MetaNetX MNXR123908
